Organism: Saccharolobus islandicus (strain M.16.4 / Kamchatka #3) (Sulfolobus islandicus)

Sub-pathway: L-valine from pyruvate
Step 2 of 4: Ketol-acid reductoisomerase (NADP(+)), gene ilvC (M164_1552), UniProt C4KHT9, EC 1.1.1.86
  (2R)-2,3-dihydroxy-3-methylbutanoate + NADP(+) = (2S)-2-acetolactate + NADPH + H(+) [RHEA:22068]
  (2R,3R)-2,3-dihydroxy-3-methylpentanoate + NADP(+) = (S)-2-ethyl-2-hydroxy-3-oxobutanoate + NADPH + H(+) [RHEA:13493]
  Cofactors: Mg(2+)
  Evidence for the pathway: by sequence model
Step 3 of 4: Dihydroxy-acid dehydratase, gene ilvD (M164_2258), UniProt C4KKJ8, EC 4.2.1.9
  (2R)-2,3-dihydroxy-3-methylbutanoate => 3-methyl-2-oxobutanoate + H2O [RHEA:24809]
  (2R,3R)-2,3-dihydroxy-3-methylpentanoate => (S)-3-methyl-2-oxopentanoate + H2O [RHEA:27694]
  Cofactors: [2Fe-2S] cluster, Mg(2+)
  Evidence for the pathway: by sequence model

Pathway: L-valine biosynthesis (amino-acid biosynthesis) in Saccharolobus islandicus (strain M.16.4 / Kamchatka #3) (Sulfolobus islandicus).
